Paromamine Biosynthesis

ModelSEED biochemistry holds 9 reactions in this class.

Broader classes: Antibiotic Biosynthesis; Secondary Metabolite Biosynthesis

Pathways whose reactions all fall in this class (2):
- paromamine biosynthesis I (8 reactions)
- paromamine biosynthesis II (6 reactions)